Organism: Arabidopsis thaliana
Source: AraCyc 15.0

Reaction steps:
1. fructose 1,6-bisphosphate + H2O => β-D-fructofuranose 6-phosphate + phosphate (EC 3.1.3.11)
   enzyme: fructose 1,6-bisphosphatase, encoded by HCEF1 (AT3G54050.1); evidence: curator inference, PMID 15448173
   enzyme: fructose-bisphosphatase, encoded by AT5G64380.1; evidence: computational
   enzyme: fructose-1,6-bisphosphatase, encoded by FINS1 (AT1G43670.1); evidence: experimental, PMID 21253566, 10998187
   follows step 3
2. D-glucopyranose 6-phosphate <=> β-D-fructofuranose 6-phosphate (EC 5.3.1.9)
   enzyme: AT5G42740.1, encoded by AT5G42740.1
   enzyme: glucose-6-phosphate isomerase, encoded by PGI1 (AT4G24620.1); evidence: computational
   enzyme: phosphoglucose isomerase, encoded by PGI1 (AT4G24620.1); evidence: experimental, PMID 10806248
3. ATP + β-D-fructofuranose 6-phosphate => H+ + ADP + fructose 1,6-bisphosphate (EC 2.7.1.11)
   enzyme: 6-phosphofructokinase, encoded by AT4G29220.1, AT5G56630.1, AT4G32840.1, AT4G26270.1, AT5G61580.1; evidence: computational, experimental, PMID 17485088
   enzyme: 6-phosphofructokinase, encoded by AT4G27600.1, AT1G06730.1, AT5G47810.1, AT2G22480.1, AT1G19600.1; evidence: computational
   follows step 1
4. fructose 1,6-bisphosphate <=> glycerone phosphate + D-glyceraldehyde 3-phosphate (EC 4.1.2.13)
   enzyme: fructose-bisphosphate aldolase, encoded by AT2G01140.1; located in mitochondrion, chloroplast; evidence: computational, experimental, PMID 15465053
   enzyme: fructose-bisphosphate aldolase, encoded by AT4G26520.1, AT4G26530.1; evidence: author statement, computational, PMID 16797112
   enzyme: fructose-bisphosphate aldolase, encoded by AT2G21330.1, AT4G38970.1; located in chloroplast, chloroplast stroma; evidence: computational
   enzyme: fructose-bisphosphate aldolase, encoded by AT5G03690.1, AT2G36460.1, AT3G52930.1; evidence: computational
5. glycerone phosphate <=> D-glyceraldehyde 3-phosphate (EC 5.3.1.1)
   enzyme: triose-phosphate isomerase, encoded by AT3G55440.1; inhibited by glutathione disulfide; evidence: experimental, PMID 12881492
   enzyme: triose-phosphate isomerase, encoded by AT2G21170.1; located in chloroplast; evidence: computational, experimental, PMID 20097871
6. D-glyceraldehyde 3-phosphate + phosphate + NAD+ <=> H+ + 1,3-bisphospho-D-glycerate + NADH (EC 1.2.1.12)
   enzyme: glyceraldehyde-3-phosphate dehydrogenase (phosphorylating), encoded by GapC-2 (AT1G13440.1), CP12-2 (AT3G62410.1); evidence: computational
   enzyme: glyceraldehyde-3-phosphate dehydrogenase (phosphorylating), encoded by GapC-1 (AT3G04120.1); evidence: author statement, PMID 3055302
   enzyme: glyceraldehyde-3-phosphate dehydrogenase, encoded by GapA-1 (AT3G26650.1); located in chloroplast; evidence: author statement, computational, experimental, PMID 16258009, 3055302. Note: The A4-GADPH protein complex has a much lower affinity for NADH, but, this enzymatic activity is not subject to redox-mediated regulation and may potentially play a part in dark metabolism in chloroplasts [PMID 17031544, 4144055].
   enzyme: glyceraldehyde-3-phosphate dehydrogenase (NAD(H)-dependent, encoded by GapA-2 (AT1G12900.1) + GapB (AT1G42970.1), GapA-1 (AT3G26650.1) + GapB (AT1G42970.1); located in chloroplast; evidence: author statement, PMID 17031544. Note: The AB-GADPH protein complex has a much lower affinity for NADH, but, this enzymatic activity is not subject to redox-mediated regulation and may potentially play a part in dark metabolism in chloroplasts [PMID 17031544, 4144055].
   enzyme: glyceraldehyde-3-phosphate dehydrogenase (NAD(H)-dependent), encoded by GapA-2 (AT1G12900.1); located in chloroplast; evidence: author statement, PMID 17031544. Note: The A4-GADPH protein complex has a much lower affinity for NADH, but, this enzymatic activity is not subject to redox-mediated regulation and may potentially play a part in dark metabolism in chloroplasts [PMID 17031544, 4144055].
   enzyme: glyceraldehyde-3-phosphate dehydrogenase, encoded by GapCp-1 (AT1G79530.1), GapCp-2 (AT1G16300.1); located in plastid; evidence: experimental, PMID 19675149
   enzyme: glyceraldehyde 3-phosphate dehydrogenase, encoded by AT1G12900.5; evidence: computational
   follows step 4
7. 1,3-bisphospho-D-glycerate + ADP <=> 3-phospho-D-glycerate + ATP (EC 2.7.2.3)
   enzyme: phosphoglycerate kinase, encoded by PGK (AT1G79550.1); evidence: computational, PMID 10520454
   enzyme: phosphoglycerate kinase, encoded by AT3G12780.1, AT1G56190.1; evidence: computational
8. 3-phospho-D-glycerate <=> 2-phospho-D-glycerate (EC 5.4.2.11)
   enzyme: 2,3-bisphosphoglycerate-independent phosphoglycerate mutase, encoded by AT3G08590.1, AT1G09780.1; evidence: computational
   enzyme: catalytic, encoded by AT1G22170.1; evidence: computational
   enzyme: AT3G26780.1, encoded by AT3G26780.1; evidence: computational
   enzyme: AT1G78050, encoded by AT1G78050.1; evidence: computational
9. 3-phospho-D-glycerate <=> 2-phospho-D-glycerate (EC 5.4.2.12)
   enzyme: 2,3-bisphosphoglycerate-independent phosphoglycerate mutase, encoded by AT1G09780.1, AT3G08590.1; evidence: computational
   enzyme: AT3G30841, encoded by AT3G30841.1; evidence: computational
   enzyme: AT4G09520, encoded by AT4G09520.1; evidence: computational
   follows step 7
10. 2-phospho-D-glycerate <=> phosphoenolpyruvate + H2O (EC 4.2.1.11)
   enzyme: enolase, encoded by AT2G36530.1; evidence: experimental, PMID 12032082
   enzyme: phosphopyruvate hydratase, encoded by AT1G74030.1; located in plastid; evidence: computational, experimental, PMID 19223001
   enzyme: phosphopyruvate hydratase, encoded by AT2G29560.1; evidence: computational
   follows step 8
11. H+ + phosphoenolpyruvate + ADP => pyruvate + ATP (EC 2.7.1.40; location: chloroplast stroma, cytosol)
   enzyme: pyruvate kinase, encoded by PKp1 (AT3G22960.1) + PKp3 (AT1G32440.1); cofactors: Mg2+, K+; activated by D-gluconate 6-phosphate; inhibited by L-glutamate, oxalate; Km ADP 303.6 µM, phosphoenolpyruvate 118.6 µM; located in chloroplast stroma; evidence: experimental, PMID 17557808
   enzyme: pyruvate kinase, encoded by AT3G04050.1, AT3G25960.1, AT3G49160.1, AT3G55650.1, AT3G55810.1, AT5G08570.1, AT2G36580.1, AT3G52990.1, AT5G63680.1, AT4G26390.1, AT5G56350.1; evidence: computational
   enzyme: pyruvate kinase, encoded by PKp1 (AT3G22960.1) + PKp2 (AT5G52920.1); cofactors: Mg2+, K+; Km ADP 113.9 µM, phosphoenolpyruvate 75.1 µM; located in chloroplast stroma; evidence: experimental, PMID 17557808
   follows step 12
12. H2O + pyruvate + ATP => 2 H+ + phosphate + phosphoenolpyruvate + AMP (EC 2.7.9.2)
   no enzyme is linked to this step in the database

Genes (60): HCEF1, AT5G64380, FBP, AT5G42740, PGI1, PFK1, NARA5, PFK7, AT1G06730, PFK2, PFK5, PFK6, PFK3, PFK4, AT1G19600, PDE345, FBA7, FBA1, FBA4, FBA2, FBA6, FBA8, FBA5, TPI, TIM, GAPC2, GAPC1, GAPA, GAPA-2, GAPB, GAPCP-1, GAPCP-2, CP12-2, PGK, PGK1, AT1G56190, iPGAM2, AT1G22170, iPGAM1, MEF14, PGM, AT3G30841, AT4G09520, LOS2, ENO1, ENOC, PKP-ALPHA, PKp3, AT3G04050, AT3G25960, AT3G49160, PKP-BETA1, AT3G55650, AT3G55810, AT5G08570, AT2G36580, AT3G52990, AT5G63680, AT4G26390, AT5G56350

The pathway described above is: glycolysis I (from glucose 6-phosphate)

Identifier: GLYCOLYSIS
Synonyms: Embden-Meyerhof pathway; Embden-Meyerhof-Parnas pathway; EMP pathway; glycolysis (plastidic)
Pathway class: Glycolysis
Linked pathways: 3-phospho-D-glycerate -> glycolysis IV (plant cytosol) -> L-serine biosynthesis; pyruvate -> pyruvate decarboxylation to acetyl CoA -> Amino Acid Biosynthesis
Evidence: author statement, experimental

Summary:
General Information:

The glycolysis pathway represented here is also known as the 'Embden-Meyerhof-Parnas pathway'. First identified in yeast cells and mammalian tissue, it is now also seen as the 'central' metabolic pathway in plants, and can be found, if at least in part, in all organisms. Glycolysis has evolved as a catabolic anaerobic pathway that fulfills two essential functions: i) it oxidizes hexoses to generate ATP, reductants and pyruvate, and ii) it is an amphibolic pathway (pathway that involves both catabolism and anabolism) because it can reversibly produce hexoses from various low-molecular weight molecules. The ultimate purpose of the pathway is to convert carbon in its reduced form in storage carbohydrates (e.g. glycogen, starch and simpler carbohydrates such as sucrose, D-glucose and D-galactose). In plants, glycolysis is the predominant pathway fueling respiration (see TCA cycle II (plants and fungi)) because, unlike animal mitochondria, plant mitochondria rarely respire fatty acids. In plants, this pathway occurs in two different subcellular locations: the cytosol and plastids, which are the sites of sucrose degradation III (sucrose invertase) and starch degradation, respectively. Whereas the plastidic glycolysis pathway (this pathway) is identical to the conventional microbial glycolysis, the cytosolic pathway (see glycolysis IV (plant cytosol)) is slightly modified. These pathways can interact with one another though the action of highly selective transporters present in the inner plastid envelope. In chloroplasts in the dark, as well as in plastids of non-photosynthetic tissues, the primary function of glycolysis I (from glucose 6-phosphate) is the degradation of starch to generate carbon skeletons, reductants and ATP for anabolic pathways such as that of fatty acid biosynthesis initiation I via pyruvate decarboxylation to acetyl CoA. In the cytosol, the same products are generated from the degradation of sucrose via glycolysis IV (plant cytosol). In developing oil seeds, phosphoenoylpyruvate derived from glycolysis IV (plant cytosol) is transported from the cytosol to plastids, where it is further converted to pyruvate then acetyl-CoA to fuel fatty acid and oil biosynthesis[PMID 17892448, 17557808]. 

The pathway starts with β-D-glucose 6-phosphate, which is made available from a variety of sources (in the plant plastids, it results from starch degradation I). The first committed step of glycolysis is the reversible conversion of β-D-glucose 6-phosphate into β-D-fructofuranose 6-phosphate by an hexose phosphate isomerase, which changes the pyranose configuration of glucose into the furanose configuration of fructose. The second step is catalyzed by a phosphofructokinase in the presence of ATP; this step is irreversible (in the cytosol of plants, see sucrose degradation III (sucrose invertase), an alternative enzyme uses diphosphate instead of ATP). The third step is catalyzed by an aldolase which cleaves fructose 1,6-bisphosphate into interconvertable (they are keto-enol tautomers) two three-carbon fragments: D-glyceraldehyde 3-phosphate and glycerone phosphate. The interconversion of these tautomers is facilitated by a triose phosphate isomerase. The following reaction, which adds one phosphate residue to D-glyceraldehyde 3-phosphate to form 1,3-bisphospho-D-glycerate, is freely reversible and requires NAD+ and phosphate. The next step releases one molecule of ATP during the conversion of 1,3-bisphospho-D-glycerate into 3-phospho-D-glycerate by a Mg2+-dependent glyceraldehyde-3-phosphate kinase. The next step requires little energy change and leads to the reversible transfer of a phosphate group from the 3- to the 2-hydroxyl group of glycerate, leading to the formation of 2-phospho-D-glycerate. The removal of a molecule of water by an enolase in the presence of Mg2+ converts 2-phospho-D-glycerate into phosphoenolpyruvate (PEP). The final step of glycolysis involves the ketolization of PEP to pyruvate by a pyruvate kinase, leading to the release of a molecule of ATP.

Note on the sucrose-starch relationship: Sucrose and starch biosyntheses are compartmentalized. Sucrose is synthesized in the cytosol, whereas starch is produced in the plastids. The two metabolic route intersect however at the level of 3-phospho-D-glycerate, which can be translocated across the chloroplast membrane via a 3PGA/Pi translocator.
